GPR75
Organism: Homo sapiens
Identifier: O95800
Protein name: Probable G protein-coupled receptor 75

Regulation collected from pathway and interaction resources:
- CCL5 (C-C motif chemokine 5) activates GPR75 [CellPhoneDB, CellTalkDB, Fantom5, Guide2Pharma, ICELLNET, Ramilowski2015, connectomeDB2020, iTALK, scConnect; PMID 17001303, 29772059]
- E2F4 (Transcription factor E2F4) regulates transcription of GPR75 [HTRIdb; PMID 17531812]

Intercellular roles and location: cell surface, extracellular, intracellular, plasma membrane, plasma membrane transmembrane, receptor, transmembrane